Disease: Familial ventricular tachycardia
KEGG disease H02269
Category: Cardiovascular disease

Sudden cardiac death resulting from ventricular tachyarrhythmia represents a major healthcare issue. Familial ventricular tachycardia is usually attributable to recognized conditions such as arrhythmogenic right ventricular dysplasia, hypertrophic cardiomyopathy, familial cardiomyopathy or one of the long QT interval syndromes. However, some patients had no specific electrocardiographic (ECG) changes. Their QT intervals were normal and showed no cardiac abnormalities. It has been reported that absence of the inhibitory G-Protein (G alpha i-2) predisposes to ventricular tachycardia.

[Genes]
GNAI2 (G protein subunit alpha i2)

[Classification]
Human diseases in ICD-11 classification > 11 Diseases of the circulatory system > Cardiac arrhythmia > Ventricular rhythm disturbance > BC71  Ventricular tachyarrhythmia

[Cross-references]
ICD-11: BC71.0Y
MeSH: D017180
OMIM: 192605

[References]
Fisher JD et al. Familial polymorphic ventricular arrhythmias: a quarter century of successful medical treatment based on serial exercise-pharmacologic testing. J Am Coll Cardiol 34:2015-22 (1999) doi:10.1016/S0735-1097(99)00438-6
Zuberi Z et al. Absence of the inhibitory G-protein Galphai2 predisposes to ventricular cardiac arrhythmia. Circ Arrhythm Electrophysiol 3:391-400 (2010) doi:10.1161/CIRCEP.109.894329
